# NCKAP1
Organism: Homo sapiens

Complexes listed under this subunit:
NCKAP1-WASF3 complex: WASF3, NCKAP1 [CORUM; PMID 27432794]
CYFIP1, BRK1, WASF1, ABI2, NCKAP1 [PDB; PDB:3p8c, PDB:4n78, PDB:7usc]
HT_DM_Cluster254: NCKAP1L, CYFIP1, WASF1, CYFIP2, WASF3, NCKAP1, WASF2 [Compleat; PMID 22036573]